Nitrogen metabolism - Dolosigranulum pigrum in Dolosigranulum pigrum
Subsystem of iDPM21RW: Model of Dolosigranulum pigrum 83VPs KB5 (BioModels MODEL2012220003), a genome-scale metabolic model of Dolosigranulum pigrum. It holds 3 reactions and 2 genes.

1. Glutamine synthetase, EC 6.3.1.2
   ATP + L-Glutamate + Ammonium -> ADP + L-Glutamine + H+ + Phosphate  (cytosol)
   Genes: WP_111951993.1
   Rhea 16170, 16172; KEGG R00253; MetaNetX MNXR100024

2. Glutamate dehydrogenase (NADP), EC 1.4.1.4, 1.4.1.13, 1.4.1.3
   L-Glutamate + H2O + Nicotinamide adenine dinucleotide phosphate <-> 2-Oxoglutarate + H+ + Nicotinamide adenine dinucleotide phosphate - reduced + Ammonium  (cytosol)
   Genes: WP_143333535.1
   Rhea 11615, 11613; KEGG R00248; MetaNetX MNXR100086

3. HCO3 equilibration reaction, EC 4.2.1.1
   CO2 + H2O <-> H+ + Bicarbonate  (cytosol)
   Genes: none (spontaneous)
   Rhea 10750, 10748; KEGG R00132, R10092; MetaNetX MNXR100482

Genes: WP_111951993.1, WP_143333535.1